Source: MetaCyc pathway diagram

Processes:
1. ile + O2 + a reduced [NADPH-hemoprotein reductase] => an oxidized [NADPH-hemoprotein reductase] + H2O + N-hydroxy-L-isoleucine + H+
2. N-hydroxy-L-isoleucine + O2 + a reduced [NADPH-hemoprotein reductase] => H2O + an oxidized [NADPH-hemoprotein reductase] + N,N-dihydroxy-L-isoleucine
3. N,N-dihydroxy-L-isoleucine + H+ => H2O + CO2 + (1E,2S)-2-methylbutanal oxime
4. (1E,2S)-2-methylbutanal oxime => (1Z,2S)-2-methylbutanal oxime
5. (1Z,2S)-2-methylbutanal oxime => (2S)-methylbutanenitrile + H2O
6. O2 + (2S)-methylbutanenitrile + a reduced [NADPH-hemoprotein reductase] => an oxidized [NADPH-hemoprotein reductase] + 2-hydroxy-2-methylbutanenitrile + H2O
7. UDP-α-D-glucose + 2-hydroxy-2-methylbutanenitrile => H+ + UDP + lotaustralin
   catalysed by: UDP-glucose:acetone cyanohydrin β-glucosyltransferase

This is the pathway lotaustralin biosynthesis

Identifier: PWY-5990
